Reaction: (4Z,7Z,10Z,13Z,16Z)-docosapentaenoate (MNXM11427) [side 1] = (4Z,7Z,10Z,13Z,16Z)-docosapentaenoate (MNXM11427) [side 2]
Mass and charge balanced. Transport between compartments.
Compounds:
- (4Z,7Z,10Z,13Z,16Z)-docosapentaenoate (MNXM11427; chebi:77226), C22H33O2, charge -1, SMILES CCCCC/C=C\C/C=C\C/C=C\C/C=C\C/C=C\CCC(=O)[O-]

The same reaction in each source database:
- BiGG: Docosa-4,7,10,13,16-pentaenoic acid (n-6) [cytosol] = Docosa-4,7,10,13,16-pentaenoic acid (n-6) [extracellular]
- BiGG: Docosa-4,7,10,13,16-pentaenoic acid (n-6) [model boundary] = Docosa-4,7,10,13,16-pentaenoic acid (n-6) [extracellular]

Names: Fatty acid transport via diffusion; Docosa-4,7,10,13,16-pentaenoic acid (n-6) exchange

Source identifiers: BiGG DCSPTN1t, BiGG EX_dcsptn1_e
MetaNetX MNXR97198
